Pmis2 (MGI:MGI:1922177)
Organism: Mus musculus
Type: Gene Ontology causal activity model

Annotated activities:
- Pmis2 acts causally upstream of or within single fertilization [genetic interaction: PMID 22621904]
- Pmis2 has no recorded molecular function [no data found: GO_REF:0000015]
- Pmis2 acts causally upstream of or within binding of sperm to zona pellucida [mutant phenotype: PMID 22621904]